Target: CAV1
Organism: Homo sapiens
Identifier: Q03135
Protein name: Caveolin-1

Regulation collected from pathway and interaction resources:
1. SRC (Proto-oncogene tyrosine-protein kinase Src) activates (majority of sources) or inhibits CAV1 [Adhesome, BEL-Large-Corpus, BioGRID, HPRD, HPRD-phos, KEGG, Li2012, NCI-PID, NetPath, PhosphoPoint, PhosphoSite, REACH, RLIMS-P, SIGNOR, SPIKE, Sparser, Wang, iPTMnet, phosphoELM; PMID 11075810, 8621645, 8910575, 17016520, 17389395, 18578522, 18707149, 8632005, 11094059, 12036959, 12531427, 12921535, 14992595, 15592455, 19625610, 11451957, 12176037, 15212693, 16332692, 16713182, 17190831, 17517963, 17760830, 17979878, 18176934, 18400052, 18815812, 19409422, 19604397, 20107068, 20201820, 20948305, 21324536, 21382479, 21828338, 21829547, 22596063, 22710722, 23091071, 23280667, 23469926, 23472139, 24131997, 24244013, 24502576, 24525631, 24632723, 24755228, 25097454, 25237397, 25672415, 25937636, 26169283, 26843476, 27170175, 27245276, 27259249, 27376435, 27572515, 28542134, 28899725, 29301501, 29326556, 29340103, 29563255, 30986357, 31382626, 31782728, 31803361, 33051573, 34321069, 18789131]
2. FYN (Tyrosine-protein kinase Fyn) activates (majority of sources) or inhibits CAV1 [Adhesome, BioGRID, HPRD, KEGG, PhosphoNetworks, PhosphoPoint, PhosphoSite, REACH, SIGNOR, Sparser, Wang, iPTMnet, phosphoELM; PMID 10592173, 12529448, 12921535, 14992595, 9252391, 8632005, 11075810, 11805080, 12135605, 12925753, 15466865, 15692085, 16332692, 16943184, 18347068, 20228056, 21705803, 29371975, 33804982, 33928090, 34321069, 16497584, 24632723, 25672415]
3. ABL1 (Tyrosine-protein kinase ABL1) activates CAV1 [Adhesome, DIP, HPRD, Li2012, PhosphoPoint, PhosphoSite, REACH, RLIMS-P, SPIKE, Sparser, Wang, dbPTM, iPTMnet, phosphoELM; PMID 11075810, 12531427, 16151024, 20808760, 11094059, 12036959, 15592455, 8632005, 24632723, 25672415, 27292265, 27572515, 20841568, 15951569, 17389395, 18083107, 19534553]
4. EGFR (Epidermal growth factor receptor) activates CAV1 [BEL-Large-Corpus, BioGRID, CancerCellMap, HINT, HPRD, InnateDB, IntAct, Lit-BM-17, NetPath, PhosphoPoint, SPIKE, Wang; PMID 10781609, 12388423, 16407214, 19446582, 15273741, 15657067, 16799092, 22411794, 24658140, 25402006, 9374534, 31980649, 19625610, 15951569, 16332692, 17145710, 18789131]
5. INS (Insulin) activates CAV1 [REACH, Sparser, Wang; PMID 25148256, 25748795, 28601906, 29407195, 32082483]
6. INSR (Insulin receptor) activates CAV1 [Adhesome, HPRD, PhosphoPoint, REACH, Wang; PMID 10598578, 12036959, 17699617, 9756945, 32082483]
7. CSK (Tyrosine-protein kinase CSK) acts on CAV1 [Adhesome, HINT, HPRD, Lit-BM-17, PhosphoPoint, REACH, Wang; PMID 11805080, 16678999, 24632723, 25148256]
8. PTGS2 (Prostaglandin G/H synthase 2) acts on CAV1 [BioGRID, CellTalkDB, DIP, EMBRACE, Fantom5, HINT, HPRD, Ramilowski2015, SPIKE, STRING, connectomeDB2020, iTALK; PMID 19960513, 11432874, 24089527, 16189514]
9. ESR1 (Estrogen receptor) acts on CAV1 [BioGRID, Cellinker, HPRD; PMID 22230296, 15496458, 11563984]
10. PTPN1 (Tyrosine-protein phosphatase non-receptor type 1) inhibits CAV1 [Adhesome, DEPOD, DOMINO, HINT, HPRD, IntAct, NCI-PID, SIGNOR, SPIKE, Wang; PMID 12176037, 16388599, 16189514]
11. TGFB1 (Transforming growth factor beta-1 proprotein) acts on CAV1 [CellTalkDB, EMBRACE, Fantom5, REACH, STRING, Wang, iTALK; PMID 32196115, 21829547, 31382626]
12. APP (Amyloid-beta precursor protein) acts on CAV1 [CellTalkDB, EMBRACE, Fantom5, HPRD, Ramilowski2015, SPIKE, connectomeDB2020, iTALK; PMID 9553108, 16189514]
13. BMX (Cytoplasmic tyrosine-protein kinase BMX) acts on CAV1 [HPRD, PhosphoPoint, SPIKE; PMID 11751885, 16189514]
14. GRK2 (G protein-coupled receptor kinase 2) acts on CAV1 [HPRD, PhosphoPoint, SPIKE; PMID 10085129, 16189514]
15. ILK (Scaffold protein ILK) acts on CAV1 [Adhesome, HPRD, PhosphoPoint, Wang; PMID 15654749, 15722199]
16. MAPK1 (Mitogen-activated protein kinase 1) acts on CAV1 [Adhesome, CancerCellMap, HPRD, NetPath, PhosphoPoint, SPIKE, Wang; PMID 12388423, 2388423]
17. PDGFRA (Platelet-derived growth factor receptor alpha) acts on CAV1 [HPRD, PhosphoPoint, SPIKE; PMID 10066366, 16189514]
18. PPARG (Peroxisome proliferator-activated receptor gamma) activates CAV1 [Lit-BM-17, Wang; PMID 12813462, 21690289]
19. PRNP (Major prion protein) activates CAV1 [Adhesome, HPRD, KEGG, KEGG-MEDICUS, SPIKE; PMID 10988071, 16713569]
20. PRNP (Alternative prion protein) activates CAV1 [Adhesome, HPRD, KEGG, KEGG-MEDICUS, SPIKE; PMID 10988071, 16713569]
21. PTK2 (Focal adhesion kinase 1) acts on CAV1 [NetPath, REACH; PMID 19625610, 30881011]
22. BST1 (ADP-ribosyl cyclase/cyclic ADP-ribose hydrolase 2) acts on CAV1 [CellTalkDB, Fantom5, HPRD, Ramilowski2015, iTALK; PMID 11866528]
23. BTK (Tyrosine-protein kinase BTK) acts on CAV1 [HPRD, PhosphoPoint; PMID 11751885]
24. CCN1 (CCN family member 1) acts on CAV1 [CellTalkDB, EMBRACE, Fantom5, STRING, iTALK; PMID 32196115]
25. CSNK2A1 (Casein kinase II subunit alpha) acts on CAV1 [HPRD, PhosphoPoint, PhosphoSite, SIGNOR, iPTMnet, phosphoELM; PMID 8058322]
26. CSNK2A2 (Casein kinase II subunit alpha') acts on CAV1 [HPRD, PhosphoPoint, PhosphoSite, SIGNOR, iPTMnet, phosphoELM; PMID 8058322]
27. EGF (Pro-epidermal growth factor) activates CAV1 [CellTalkDB, EMBRACE, Fantom5, STRING, Wang, iTALK; PMID 32196115]
28. ERBB2 (Receptor tyrosine-protein kinase erbB-2) acts on CAV1 [HPRD, PhosphoPoint; PMID 9685399]
29. FOXO1 (Forkhead box protein O1) activates CAV1 [SPIKE; PMID 18444242]
30. GNAI2 (Guanine nucleotide-binding protein G(i) subunit alpha-2) acts on CAV1 [CellTalkDB, Cellinker, EMBRACE, Fantom5, HPRD, Ramilowski2015, connectomeDB2020, iTALK; PMID 8621645]
31. GRK1 (Rhodopsin kinase GRK1) acts on CAV1 [HPRD, PhosphoPoint; PMID 10085129]
32. GRK5 (G protein-coupled receptor kinase 5) acts on CAV1 [HPRD, PhosphoPoint; PMID 10085129]
33. HRAS (GTPase HRas) acts on CAV1 [Adhesome, CellTalkDB, EMBRACE, Fantom5, HPRD, Ramilowski2015, SPIKE, STRING, connectomeDB2020, iTALK; PMID 8621645]
34. ICAM1 (Intercellular adhesion molecule 1) acts on CAV1 [CellTalkDB, EMBRACE, Fantom5, STRING, iTALK; PMID 32196115]
35. IRS1 (Insulin receptor substrate 1) activates CAV1 [Adhesome, HPRD, Wang; PMID 15003536]
36. KDR (Vascular endothelial growth factor receptor 2) acts on CAV1 [HPRD, PhosphoPoint; PMID 12529448]
37. MAPK3 (Mitogen-activated protein kinase 3) acts on CAV1 [CancerCellMap, HPRD, NetPath, PhosphoPoint, SPIKE, Wang; PMID 12388423]
38. MET (Hepatocyte growth factor receptor) activates CAV1 [SIGNOR; PMID 25148256]
39. NR3C1 (Glucocorticoid receptor) activates CAV1 [SIGNOR; PMID 23339905]
40. NTRK1 (High affinity nerve growth factor receptor) acts on CAV1 [HPRD, PhosphoPoint; PMID 9867838]
41. PPP2CA (Serine/threonine-protein phosphatase 2A catalytic subunit alpha isoform) inhibits CAV1 [Adhesome; PMID 14645548]
42. PRKN (E3 ubiquitin-protein ligase parkin) inhibits CAV1 [SIGNOR; PMID 26627850]
43. PTPN14 (Tyrosine-protein phosphatase non-receptor type 14) inhibits CAV1 [SIGNOR; PMID 32152405]
44. PTPN2 (Tyrosine-protein phosphatase non-receptor type 2) acts on CAV1 [DEPOD; PMID 20940300]
45. SNCA (Alpha-synuclein) activates CAV1 [BioGRID, Wang; PMID 21693152]
46. TGFBR1 (TGF-beta receptor type-1) acts on CAV1 [Cui2007, HPRD, NetPath, PhosphoPoint, SPIKE, Wang; PMID 11102446]
47. ZNRF1 (E3 ubiquitin-protein ligase ZNRF1) inhibits CAV1 [SIGNOR; PMID 28593998]
48. Signalling regulators without a cited paper, each activates CAV1: E2F1, E2F2, E2F3, ETV4, F3, SP1, TFDP1, TP53 [Wang]; GSS, SLK, SYNM [KEGG]
49. Signalling regulators without a cited paper, each inhibits CAV1: SPRED1 [Wang]
50. SP1 (Transcription factor Sp1) induces transcription of CAV1 [ExTRI, NTNU.Curated, RegNetwork, TRED, TRRUST, DoRothEA confidence A; PMID 10684646, 15531587, 17108117, 21631282, 23280667]
51. SREBF1 (Sterol regulatory element-binding protein 1) represses transcription of CAV1 [ExTRI, NTNU.Curated, TRRUST, DoRothEA confidence D; PMID 10684646, 19808659, 22474125, 23592983]
52. TP53 (Cellular tumor antigen p53) induces transcription of CAV1 [DoRothEA-reviews, ExTRI, GEREDB, RegNetwork, TFactS, TRED, TRRUST, DoRothEA confidence A; PMID 10684646, 11076533, 17014845, 20610713]
53. ETV4 (ETS translocation variant 4) induces transcription of CAV1 [ExTRI, GEREDB, NTNU.Curated; PMID 15138262, 17390339, 19483189]
54. MYC (Myc proto-oncogene protein) represses transcription of CAV1 [ExTRI, GEREDB, Pavlidis2021; PMID 10918582, 11258956, 18444242]
55. PPARG (Peroxisome proliferator-activated receptor gamma) induces transcription of CAV1 [ARACNe-GTEx, ExTRI, GEREDB, NTNU.Curated, TRRUST, DoRothEA confidence D; PMID 17764562, 18507034, 20368353]
56. AR (Androgen receptor) induces transcription of CAV1 [ExTRI, HTRIdb; PMID 24218937, 20610535]
57. ESR1 (Estrogen receptor) represses transcription of CAV1 [DoRothEA-A, ExTRI, HTRIdb, NTNU.Curated, PAZAR, RegNetwork, TRED, DoRothEA confidence A; PMID 12138116, 18414489]
58. ETV5 (ETS translocation variant 5) induces transcription of CAV1 [ExTRI, NTNU.Curated; PMID 15138262, 17390339]
59. FOXO1 (Forkhead box protein O1) induces transcription of CAV1 [ExTRI, NTNU.Curated, TFe, DoRothEA confidence A; PMID 18444242, 20082134]
60. PPARA (Peroxisome proliferator-activated receptor alpha) induces transcription of CAV1 [ExTRI, GEREDB, NTNU.Curated; PMID 15314095, 20146263]
61. ATF3 (Cyclic AMP-dependent transcription factor ATF-3) induces transcription of CAV1 [NTNU.Curated; PMID 17952119]
62. E2F1 (Transcription factor E2F1) induces transcription of CAV1 [NTNU.Curated; PMID 10684646]
63. EGR1 (Early growth response protein 1) induces transcription of CAV1 [ExTRI, NTNU.Curated, PAZAR, DoRothEA confidence D; PMID 23091071]
64. ELK3 (ETS domain-containing protein Elk-3) induces transcription of CAV1 [ExTRI, NTNU.Curated; PMID 19483189]
65. GATA6 (Transcription factor GATA-6) represses transcription of CAV1 [ExTRI, TRRUST, DoRothEA confidence D; PMID 21514437]
66. MYCN (N-myc proto-oncogene protein) represses transcription of CAV1 [Pavlidis2021; PMID 11258956]
67. STAT3 (Signal transducer and activator of transcription 3) induces transcription of CAV1 [ExTRI, NTNU.Curated, Pavlidis2021; PMID 21622714]
68. TFDP1 (Transcription factor Dp-1) induces transcription of CAV1 [RegNetwork, TRED, TRRUST, DoRothEA confidence A; PMID 10684646]
69. Transcription factors without a cited paper, each regulates transcription of CAV1: E2F4 [PAZAR, RegNetwork, TRED, DoRothEA confidence A]
70. hsa-miR-199a-5p targets the mRNA of CAV1 [miRTarBase; PMID 23459460, 23764775, 26163491]
71. hsa-miR-103a-3p targets the mRNA of CAV1 [miRTarBase; PMID 21654750, 25407491]
72. hsa-miR-124-3p targets the mRNA of CAV1 [miRTarBase; PMID 24000013, 26002553]
73. hsa-miR-107 targets the mRNA of CAV1 [miRTarBase; PMID 25407491]
74. hsa-miR-192-5p targets the mRNA of CAV1 [miRTarBase; PMID 24623846]
75. hsa-miR-203a-3p targets the mRNA of CAV1 [miRTarBase; PMID 22421148]
76. hsa-miR-204-3p targets the mRNA of CAV1 [ncRDeathDB; PMID 25517751]
77. hsa-miR-204-5p targets the mRNA of CAV1 [ncRDeathDB; PMID 25517751]
78. hsa-miR-3074 targets the mRNA of CAV1 [miRTarBase; PMID 32438970]
79. hsa-miR-451a targets the mRNA of CAV1 [miRTarBase; PMID 32013265]
80. Dephosphorylation at Tyr14 by PTPN1 [SIGNOR; PMID 16388599]; PTPN2 [DEPOD; PMID 20940300]
81. Phosphorylation at Tyr14 by SRC [BEL-Large-Corpus, HPRD, KEA, Li2012, NCI-PID, PhosphoSite, REACH, RLIMS-P, SIGNOR, Sparser, phosphoELM; PMID 17016520, 17389395, 18578522, 18707149, 8632005, 11075810, 11094059, 12036959, 12531427, 12921535, 14992595, 15592455, 11451957, 12176037, 15212693, 16332692, 16713182, 17190831, 17517963, 17760830, 17979878, 18176934, 18400052, 18815812, 19409422, 19604397, 20107068, 20201820, 20948305, 21324536, 21382479, 21828338, 21829547, 22596063, 22710722, 23091071, 23280667, 23469926, 23472139, 24131997, 24244013, 24502576, 24525631, 24632723, 24755228, 25097454, 25237397, 25672415, 25937636, 26169283, 26843476, 27170175, 27245276, 27259249, 27376435, 27572515, 28542134, 28899725, 29301501, 29326556, 29340103, 29563255, 30986357, 31382626, 31782728, 31803361, 33051573, 34321069]; ABL1 [HPRD, KEA, Li2012, PhosphoSite, REACH, RLIMS-P, Sparser, dbPTM, phosphoELM; PMID 11075810, 11094059, 12036959, 12531427, 15592455, 8632005, 24632723, 25672415, 27292265, 27572515, 15951569, 17389395, 18083107, 19534553]; FYN [HPRD, KEA, PhosphoNetworks, PhosphoSite, REACH, SIGNOR, Sparser, phosphoELM; PMID 12921535, 14992595, 8632005, 16497584, 24632723, 25672415]; PTPN1 [NCI-PID, SIGNOR; PMID 12176037, 16388599]
82. Polyubiquitination at Lys39 by ZNRF1 [SIGNOR; PMID 28593998]
83. Phosphorylation at Ser88 by CSNK2A2 [HPRD, KEA, SIGNOR, phosphoELM; PMID 8058322]; CSNK2A1 [HPRD, KEA, SIGNOR, phosphoELM; PMID 8058322]
84. Binding partners, no direction known: ABCB1 [HPRD, SPIKE; PMID 15498565]; ACVRL1 [InnateDB, Wang; PMID 18065769]; AR [BioGRID, CancerCellMap, Cui2007, DIP, HPRD, Lit-BM-17, NetPath, SPIKE, Wang; PMID 38289986, 11278309, 16713569]; CAV1 [HINT, HPRD, NetPath; PMID 35544577, 11114180, 10781609, 11075810, 11102446, 11956154, 19625610, 19641024]; CAV2 [BioGRID, HINT, HPRD, IntAct, SPIKE; PMID 12414992, 18081315, 10212252, 24013648, 33961781, 9361015, 16189514]; CAVIN1 [BioGRID, HINT, IntAct; PMID 37651725, 19726876, 24013648]; CAVIN3 [HINT, IntAct; PMID 19262564, 24013648]; CD40 [HPRD, InnateDB; PMID 14665433]; CDH1 [InnateDB, NetPath; PMID 14706341, 19641024]; DNM1 [CancerCellMap, Cui2007, HPRD, NetPath, SPIKE, Wang; PMID 11956154]; DNM2 [Adhesome, Wang; PMID 15811383]; FLNA [Adhesome, HPRD, Wang; PMID 10637311]; FLOT1 [BioGRID, SPIKE; PMID 25204797, 17145710]; FLOT2 [HPRD, SPIKE; PMID 10212252, 16189514]; GAB2 [Cui2007, Wang]; GJA1 [HPRD, SPIKE; PMID 11980479, 16189514]; GJB2 [HPRD, SPIKE; PMID 11980479, 16189514]; HAT1 [Cui2007, Wang]; ID1 [IntAct, Lit-BM-17; PMID 17855368]; ITGB1 [Adhesome, KEGG, Wang; PMID 10592173]; ITGB3 [Adhesome, Wang; PMID 10592173]; ITGB4 [Adhesome, Wang; PMID 10592173]; ITGB5 [Adhesome, Wang; PMID 10592173]; ITGB6 [Adhesome, Wang; PMID 10592173]; ITGB7 [Adhesome, Wang; PMID 10592173]; ITGB8 [Adhesome, Wang; PMID 10592173]; KAT7 [Cui2007, Wang]; KCNA3 [HINT, Lit-BM-17; PMID 26931497, 34196606, 18218624]; KCNH2 [Adhesome, Wang; PMID 15800067]; LRP1 [Adhesome, HPRD; PMID 14593097]
85. Binding partners, no direction known: NF2 [Adhesome, Wang; PMID 16405917]; NOS3 [Cui2007, HINT, HPRD, Wang; PMID 11425855, 17502619, 8910295]; PLAUR [Adhesome, Wang; PMID 10087270]; PLD1 [Adhesome, HPRD, NetPath, SPIKE, Wang; PMID 10090765, 12429840]; PLD2 [BioGRID, HPRD; PMID 10675563]; PTEN [Adhesome, HPRD, SPIKE, Wang; PMID 12176037]; PTPN11 [Adhesome, BioGRID, HINT, HPRD, SPIKE; PMID 12176037, 25672415, 24632723, 16189514]; PTPN6 [Adhesome, HPRD, SPIKE; PMID 12176037, 16189514]; PTPRF [Adhesome, HPRD, SPIKE; PMID 12176037]; RAC1 [Adhesome, BioGRID, HINT, HPRD, IntAct; PMID 15976327, 17658519, 20460433, 27250250, 22614015, 24625804]; RASA1 [Adhesome, DIP, HINT; PMID 15504032, 20808760]; RCVRN [HPRD, SPIKE; PMID 12507501, 16713569]; RHOA [Adhesome, HINT, HPRD, NetPath; PMID 20460433, 9647788, 18434385]; S1PR1 [HPRD, SPIKE; PMID 10921915, 16189514]; SCP2 [HPRD, Lit-BM-17, SPIKE; PMID 15182174, 16189514]; SNAP25 [Cui2007, Wang]; STX3 [CA1, Cui2007, Wang; PMID 11883949]; TNFRSF1B [CancerCellMap, HPRD, NetPath, Wang; PMID 11112773]; TRADD [NetPath, Wang; PMID 11112773]; TRAF2 [BioGRID, CancerCellMap, HPRD, NetPath, SPIKE, Wang; PMID 11112773, 11805080, 16713569]; TRAF6 [HPRD, InnateDB; PMID 14665433]; ZEB1 [Cui2007, Wang]

Intercellular roles and location: adhesion, cell adhesion, cell surface, extracellular, intracellular, intracellular intercellular related, peripheral, plasma membrane, transmembrane
NetPath pathways: Androgen receptor (AR); Epidermal growth factor receptor (EGFR); Transforming growth factor beta (TGF-beta) receptor; Tumor necrosis factor (TNF) alpha
SignaLink pathways: Receptor tyrosine kinase